chebulagic acid Metabolism 1582757459 (PW123825)

Organism: Homo sapiens
Category: Signaling

Proteins:
5'-nucleotidase (NT5E, P21589)

Compounds and other labels in the diagram:
1-Methylhistidine; DNA-directed RNA polymerase omega protein; Uric acid